O-demethyltramadol
Homo sapiens, Comparative Toxicogenomics Database, MeSH C080580

Interactions in context:
- CYP2D6 gene mutant form results in increased chemical synthesis of O-demethyltramadol (PMID 18204346)
- CYP2D6 protein results in increased chemical synthesis of O-demethyltramadol (PMID 29555325)
- [CYP2D6 protein results in increased metabolism of and results in increased activity of Tramadol] which results in increased chemical synthesis of O-demethyltramadol (PMID 18204346)
